A human disease entry

Genes:
* SHARPIN (SHANK associated RH domain interactor)

Name of this disease: Autoinflammation with episodic fever and immune dysregulation
KEGG disease H02826
Category: Immune system disease

Autoinflammation with episodic fever and immune dysregulation (AIFID) is a novel autoinflammatory disorder characterized by recurrent fever, parotitis, joint inflammation, colitis, and chronicotitis media. It has been reported that mutations in SHARPIN cause this disorder. SHARPIN is a component of the linear ubiquitin assembly complex (LUBAC), that mediates the conjugation of linear ubiquitin chains to various target molecules of the NF-kappaB pathway and other signaling complexes.

Classification:
* Human diseases in ICD-11 classification > 04 Diseases of the immune system > Autoinflammatory disorders > 4A6Y  Other specified autoinflammatory disorders

Cross-references:
* ICD-11: 4A6Y
* OMIM: 620795

References:
* Oda H et al. Biallelic human SHARPIN loss of function induces autoinflammation and immunodeficiency. Nat Immunol 25:764-777 (2024) doi:10.1038/s41590-024-01817-w
* Seymour RE et al. Spontaneous mutations in the mouse Sharpin gene result in multiorgan inflammation, immune system dysregulation and dermatitis. Genes Immun 8:416-21 (2007) doi:10.1038/sj.gene.6364403
